Gadoxetic acid Metabolism (PW128484)

Organism: Homo sapiens
Category: Metabolic

Description
Gadoxetic acid is a gadolinium-based contrast agent used in magnetic resonance imaging (MRI) to help characterize lesions in the liver. Gadoxetate disodium is an amphipathic compound in which gadoxetate is hydrophillic and its moiety, the ethoxybenyzl group, is lipophillic. Consequently, gadoxetate disodium has a biphasic mode of action in which it first distributes into the extracellular space after bolus injection and then hepatocytes selectively takes up the drug. When gadoxetate disodium is placed in an external magnetic field, a large magnetic moment is produced. As a result, a magnetic field is induced around the tissue. The water protons in the vicinity are disrupted such that the change the proton density and spin characteristics are detected and visualized by a device.

Proteins
Solute carrier organic anion transporter family member 1B1 (SLCO1B1, Q9Y6L6)

Compounds and other labels in the diagram
Gadolinium; Liver

References
PMID 29126136